Curated chemical-gene interactions, Comparative Toxicogenomics Database (part 2 of 6)
Organism: Rattus norvegicus

- [the compound co-treated with [Testosterone co-treated with Estradiol]] results in increased expression of CD300A mRNA (PMID 32741896)
- [the compound co-treated with [Testosterone co-treated with Estradiol]] results in increased expression of CD300C2 mRNA (PMID 32741896)
- [the compound co-treated with [Testosterone co-treated with Estradiol]] results in increased expression of CD300LD mRNA (PMID 32741896)
- [the compound co-treated with [Testosterone co-treated with Estradiol]] results in increased expression of CD300LE mRNA (PMID 32741896)
- [the compound co-treated with [Testosterone co-treated with Estradiol]] results in increased expression of CD300LF mRNA (PMID 32741896)
- [the compound co-treated with [Testosterone co-treated with Estradiol]] results in increased expression of CD36 mRNA (PMID 32741896)
- [the compound co-treated with [Testosterone co-treated with Estradiol]] results in increased expression of CD3E mRNA (PMID 32741896)
- [Dietary Fats co-treated with the compound] results in increased expression of CD4 mRNA (PMID 39368565)
- [the compound co-treated with [Testosterone co-treated with Estradiol]] results in increased expression of CD4 mRNA (PMID 32741896)
- [the compound co-treated with [Testosterone co-treated with Estradiol]] results in increased expression of CD48 mRNA (PMID 32741896)
- [the compound co-treated with [Testosterone co-treated with Estradiol]] results in increased expression of CD53 mRNA (PMID 32741896)
- [the compound co-treated with [Testosterone co-treated with Estradiol]] results in increased expression of CD5L mRNA (PMID 32741896)
- [Dietary Fats co-treated with the compound] results in increased expression of CD68 mRNA (PMID 39368565)
- [the compound co-treated with [Testosterone co-treated with Estradiol]] results in increased expression of CD68 mRNA (PMID 32741896)
- [the compound co-treated with [Testosterone co-treated with Estradiol]] results in increased expression of CD72 mRNA (PMID 32741896)
- [the compound co-treated with [Testosterone co-treated with Estradiol]] results in increased expression of CD74 mRNA (PMID 32741896)
- [Dietary Fats co-treated with the compound] results in increased expression of CD8A mRNA (PMID 39368565)
- [the compound co-treated with [Testosterone co-treated with Estradiol]] results in increased expression of CDCA3 mRNA (PMID 32741896)
- [the compound co-treated with [Testosterone co-treated with Estradiol]] results in increased expression of CDH15 mRNA (PMID 32741896)
- [the compound co-treated with [Testosterone co-treated with Estradiol]] results in decreased expression of CDH7 mRNA (PMID 32741896)
- [the compound co-treated with [Testosterone co-treated with Estradiol]] results in decreased expression of CDKL4 mRNA (PMID 32741896)
- [the compound co-treated with [Testosterone co-treated with Estradiol]] results in decreased expression of CDS1 mRNA (PMID 32741896)
- [the compound co-treated with [Testosterone co-treated with Estradiol]] results in increased expression of CEACAM19 mRNA (PMID 32741896)
- [the compound co-treated with [Testosterone co-treated with Estradiol]] results in increased expression of CEBPE mRNA (PMID 32741896)
- [the compound co-treated with [Testosterone co-treated with Estradiol]] results in increased expression of CELF2 mRNA (PMID 32741896)
- [the compound co-treated with [Testosterone co-treated with Estradiol]] results in increased expression of CELSR1 mRNA (PMID 32741896)
- [the compound co-treated with [Testosterone co-treated with Estradiol]] results in increased expression of CENPA mRNA (PMID 32741896)
- [the compound co-treated with [Testosterone co-treated with Estradiol]] results in increased expression of CENPF mRNA (PMID 32741896)
- [the compound co-treated with [Testosterone co-treated with Estradiol]] results in increased expression of CENPT mRNA (PMID 32741896)
- [the compound co-treated with [Testosterone co-treated with Estradiol]] results in increased expression of CENPW mRNA (PMID 32741896)
- [the compound co-treated with [Testosterone co-treated with Estradiol]] results in decreased expression of CFAP210 mRNA (PMID 32741896)
- [the compound co-treated with [Testosterone co-treated with Estradiol]] results in increased expression of CFB mRNA (PMID 32741896)
- [the compound co-treated with [Testosterone co-treated with Estradiol]] results in increased expression of CFI mRNA (PMID 32741896)
- [the compound co-treated with [Testosterone co-treated with Estradiol]] results in increased expression of CFP mRNA (PMID 32741896)
- [the compound co-treated with [Testosterone co-treated with Estradiol]] results in increased expression of CHI3L1 mRNA (PMID 32741896)
- [the compound co-treated with [Testosterone co-treated with Estradiol]] results in decreased expression of CHMP4BL1 mRNA (PMID 32741896)
- [the compound co-treated with [Testosterone co-treated with Estradiol]] results in increased expression of CHP2 mRNA (PMID 32741896)
- [the compound co-treated with [Testosterone co-treated with Estradiol]] results in increased expression of CHRD mRNA (PMID 32741896)
- [the compound co-treated with [Testosterone co-treated with Estradiol]] results in increased expression of CHRNB4 mRNA (PMID 32741896)
- [the compound co-treated with [Testosterone co-treated with Estradiol]] results in increased expression of CIITA mRNA (PMID 32741896)
- [the compound co-treated with [Testosterone co-treated with Estradiol]] results in increased expression of CKAP2 mRNA (PMID 32741896)
- [the compound co-treated with [Testosterone co-treated with Estradiol]] results in increased expression of CKAP2L mRNA (PMID 32741896)
- [the compound co-treated with [Testosterone co-treated with Estradiol]] results in increased expression of CKMT1 mRNA (PMID 32741896)
- [the compound co-treated with [Testosterone co-treated with Estradiol]] results in increased expression of CLCA1 mRNA (PMID 32741896)
- [the compound co-treated with [Testosterone co-treated with Estradiol]] results in increased expression of CLCA2 mRNA (PMID 32741896)
- [the compound co-treated with [Testosterone co-treated with Estradiol]] results in increased expression of CLCA4L mRNA (PMID 32741896)
- [the compound co-treated with [Testosterone co-treated with Estradiol]] results in increased expression of CLCA5 mRNA (PMID 32741896)
- [the compound co-treated with [Testosterone co-treated with Estradiol]] results in decreased expression of CLCNKB mRNA (PMID 32741896)
- [the compound co-treated with [Testosterone co-treated with Estradiol]] results in increased expression of CLEC10A mRNA (PMID 32741896)
- [the compound co-treated with [Testosterone co-treated with Estradiol]] results in increased expression of CLEC12A mRNA (PMID 32741896)
- [the compound co-treated with [Testosterone co-treated with Estradiol]] results in increased expression of CLEC4A mRNA (PMID 32741896)
- [the compound co-treated with [Testosterone co-treated with Estradiol]] results in increased expression of CLEC4A1 mRNA (PMID 32741896)
- [the compound co-treated with [Testosterone co-treated with Estradiol]] results in increased expression of CLEC4A2 mRNA (PMID 32741896)
- [the compound co-treated with [Testosterone co-treated with Estradiol]] results in increased expression of CLEC4A3 mRNA (PMID 32741896)
- [the compound co-treated with [Testosterone co-treated with Estradiol]] results in increased expression of CLEC4B2 mRNA (PMID 32741896)
- [the compound co-treated with [Testosterone co-treated with Estradiol]] results in increased expression of CLEC4D mRNA (PMID 32741896)
- [the compound co-treated with [Testosterone co-treated with Estradiol]] results in increased expression of CLEC4E mRNA (PMID 32741896)
- [the compound co-treated with [Testosterone co-treated with Estradiol]] results in increased expression of CLEC7A mRNA (PMID 32741896)
- [the compound co-treated with [Testosterone co-treated with Estradiol]] results in increased expression of CLEC9A mRNA (PMID 32741896)
- [the compound co-treated with [Testosterone co-treated with Estradiol]] results in increased expression of CLSPN mRNA (PMID 32741896)
- [the compound co-treated with [Testosterone co-treated with Estradiol]] results in increased expression of CLXN mRNA (PMID 32741896)
- [the compound co-treated with [Testosterone co-treated with Estradiol]] results in decreased expression of CMBL mRNA (PMID 32741896)
- [the compound co-treated with [Testosterone co-treated with Estradiol]] results in increased expression of CMKLR1 mRNA (PMID 32741896)
- [the compound co-treated with [Testosterone co-treated with Estradiol]] results in increased expression of CMPK2 mRNA (PMID 32741896)
- [the compound co-treated with [Testosterone co-treated with Estradiol]] results in increased expression of CMTM3 mRNA (PMID 32741896)
- [the compound co-treated with [Testosterone co-treated with Estradiol]] results in increased expression of CNDP1 mRNA (PMID 32741896)
- [the compound co-treated with [Testosterone co-treated with Estradiol]] results in increased expression of CNN2 mRNA (PMID 32741896)
- [the compound co-treated with [Testosterone co-treated with Estradiol]] results in increased expression of CNR2 mRNA (PMID 32741896)
- [the compound co-treated with [Testosterone co-treated with Estradiol]] results in increased expression of COL15A1 mRNA (PMID 32741896)
- [the compound co-treated with [Testosterone co-treated with Estradiol]] results in increased expression of COL3A1 mRNA (PMID 32741896)
- [the compound co-treated with [Testosterone co-treated with Estradiol]] results in increased expression of COL5A1 mRNA (PMID 32741896)
- [the compound co-treated with [Testosterone co-treated with Estradiol]] results in increased expression of COL6A2 mRNA (PMID 32741896)
- [the compound co-treated with [Testosterone co-treated with Estradiol]] results in increased expression of COLEC12 mRNA (PMID 32741896)
- [the compound co-treated with [Testosterone co-treated with Estradiol]] results in decreased expression of CORIN mRNA (PMID 32741896)
- [the compound co-treated with [Testosterone co-treated with Estradiol]] results in decreased expression of CPEB3 mRNA (PMID 32741896)
- [the compound co-treated with [Testosterone co-treated with Estradiol]] results in increased expression of CPNE7 mRNA (PMID 32741896)
- [the compound co-treated with [Testosterone co-treated with Estradiol]] results in increased expression of CPZ mRNA (PMID 32741896)
- [the compound co-treated with [Testosterone co-treated with Estradiol]] results in increased expression of CREB5 mRNA (PMID 32741896)
- [the compound co-treated with [Testosterone co-treated with Estradiol]] results in increased expression of CRMP1 mRNA (PMID 32741896)
- [the compound co-treated with [Testosterone co-treated with Estradiol]] results in increased expression of CRYM mRNA (PMID 32741896)
- [the compound co-treated with [Testosterone co-treated with Estradiol]] results in increased expression of CSF1R mRNA (PMID 32741896)
- [the compound co-treated with [Testosterone co-treated with Estradiol]] results in increased expression of CSF3R mRNA (PMID 32741896)
- [the compound co-treated with [Testosterone co-treated with Estradiol]] results in increased expression of CSGALNACT1 mRNA (PMID 32741896)
- [the compound co-treated with [Testosterone co-treated with Estradiol]] results in increased expression of CST7 mRNA (PMID 32741896)
- [the compound co-treated with [Testosterone co-treated with Estradiol]] results in increased expression of CSTA mRNA (PMID 32741896)
- [the compound co-treated with [Testosterone co-treated with Estradiol]] results in decreased expression of CTH mRNA (PMID 32741896)
- [the compound co-treated with [Testosterone co-treated with Estradiol]] results in increased expression of CTRC mRNA (PMID 32741896)
- [the compound co-treated with [Testosterone co-treated with Estradiol]] results in increased expression of CTSS mRNA (PMID 32741896)
- [the compound co-treated with [Testosterone co-treated with Estradiol]] results in increased expression of CTSW mRNA (PMID 32741896)
- [the compound co-treated with [Testosterone co-treated with Estradiol]] results in increased expression of CXCL1 mRNA (PMID 32741896)
- [the compound co-treated with [Testosterone co-treated with Estradiol]] results in increased expression of CXCL13 mRNA (PMID 32741896)
- [the compound co-treated with [Testosterone co-treated with Estradiol]] results in increased expression of CXCL2 mRNA (PMID 32741896)
- [the compound co-treated with [Testosterone co-treated with Estradiol]] results in increased expression of CXCL3 mRNA (PMID 32741896)
- [the compound co-treated with [Testosterone co-treated with Estradiol]] results in increased expression of CXCL9 mRNA (PMID 32741896)
- [the compound co-treated with [Testosterone co-treated with Estradiol]] results in increased expression of CXCR2 mRNA (PMID 32741896)
- [the compound co-treated with [Testosterone co-treated with Estradiol]] results in increased expression of CXCR4 mRNA (PMID 32741896)
- [the compound co-treated with [Testosterone co-treated with Estradiol]] results in increased expression of CXCR6 mRNA (PMID 32741896)
- [the compound co-treated with [Testosterone co-treated with Estradiol]] results in increased expression of CYBA mRNA (PMID 32741896)
- [the compound co-treated with [Testosterone co-treated with Estradiol]] results in increased expression of CYBB mRNA (PMID 32741896)
- the compound promotes the reaction [Thioacetamide results in increased expression of CYGB mRNA] (PMID 15716488)
- [the compound co-treated with [Testosterone co-treated with Estradiol]] results in increased expression of CYP1B1 mRNA (PMID 32741896)
- [the compound co-treated with [Testosterone co-treated with Estradiol]] results in decreased expression of CYP26A1 mRNA (PMID 32741896)
- [the compound co-treated with [Testosterone co-treated with Estradiol]] results in decreased expression of CYP2C13 mRNA (PMID 32741896)
- [the compound co-treated with [Testosterone co-treated with Estradiol]] results in increased expression of CYP3A9 mRNA (PMID 32741896)
- [the compound co-treated with [Testosterone co-treated with Estradiol]] results in increased expression of CYTH4 mRNA (PMID 32741896)
- [the compound co-treated with [Testosterone co-treated with Estradiol]] results in increased expression of DCLK1 mRNA (PMID 32741896)
- [the compound co-treated with [Testosterone co-treated with Estradiol]] results in increased expression of DDX60 mRNA (PMID 32741896)
- [the compound co-treated with [Testosterone co-treated with Estradiol]] results in increased expression of DEFA10 mRNA (PMID 32741896)
- [the compound co-treated with [Testosterone co-treated with Estradiol]] results in increased expression of DEFA5 mRNA (PMID 32741896)
- [the compound co-treated with [Testosterone co-treated with Estradiol]] results in increased expression of DEPDC1 mRNA (PMID 32741896)
- [the compound co-treated with [Testosterone co-treated with Estradiol]] results in increased expression of DEPDC1B mRNA (PMID 32741896)
- [the compound co-treated with [Testosterone co-treated with Estradiol]] results in decreased expression of DERL3 mRNA (PMID 32741896)
- [the compound co-treated with [Testosterone co-treated with Estradiol]] results in decreased expression of DHRS2 mRNA (PMID 32741896)
- [the compound co-treated with [Testosterone co-treated with Estradiol]] results in increased expression of DHX58 mRNA (PMID 32741896)
- [the compound co-treated with [Testosterone co-treated with Estradiol]] results in increased expression of DIAPH3 mRNA (PMID 32741896)
- [the compound co-treated with [Testosterone co-treated with Estradiol]] results in increased expression of DMBT1 mRNA (PMID 32741896)
- [the compound co-treated with [Testosterone co-treated with Estradiol]] results in increased expression of DOCK11 mRNA (PMID 32741896)
- [the compound co-treated with [Testosterone co-treated with Estradiol]] results in increased expression of DOCK2 mRNA (PMID 32741896)
- [the compound co-treated with [Testosterone co-treated with Estradiol]] results in increased expression of DOCK4 mRNA (PMID 32741896)
- [the compound co-treated with [Testosterone co-treated with Estradiol]] results in increased expression of DOK2 mRNA (PMID 32741896)
- [the compound co-treated with [Testosterone co-treated with Estradiol]] results in increased expression of DOK3 mRNA (PMID 32741896)
- [the compound co-treated with [Testosterone co-treated with Estradiol]] results in increased expression of DPEP2 mRNA (PMID 32741896)
- [the compound co-treated with [Testosterone co-treated with Estradiol]] results in increased expression of DPP4 mRNA (PMID 32741896)
- the compound inhibits the reaction [[Quinpirole binds to and results in increased activity of DRD2 protein] which results in increased uptake of Dopamine] (PMID 10936494)
- [the compound co-treated with [Testosterone co-treated with Estradiol]] results in decreased expression of DSC1 mRNA (PMID 32741896)
- [the compound co-treated with [Testosterone co-treated with Estradiol]] results in increased expression of DTX4 mRNA (PMID 32741896)
- [the compound co-treated with [Testosterone co-treated with Estradiol]] results in increased expression of DUOX1 mRNA (PMID 32741896)
- [the compound co-treated with [Testosterone co-treated with Estradiol]] results in increased expression of DUOX2 mRNA (PMID 32741896)
- [the compound co-treated with [Testosterone co-treated with Estradiol]] results in increased expression of DUOXA1 mRNA (PMID 32741896)
- [the compound co-treated with [Testosterone co-treated with Estradiol]] results in increased expression of DUOXA2 mRNA (PMID 32741896)
- [the compound co-treated with [Testosterone co-treated with Estradiol]] results in increased expression of DUSP18 mRNA (PMID 32741896)
- [the compound co-treated with [Testosterone co-treated with Estradiol]] results in increased expression of E2F7 mRNA (PMID 32741896)
- [the compound co-treated with [Testosterone co-treated with Estradiol]] results in increased expression of E2F8 mRNA (PMID 32741896)
- [the compound co-treated with [Testosterone co-treated with Estradiol]] results in increased expression of EBF1 mRNA (PMID 32741896)
- [the compound co-treated with [Testosterone co-treated with Estradiol]] results in increased expression of EBF3 mRNA (PMID 32741896)
- [the compound co-treated with [Testosterone co-treated with Estradiol]] results in increased expression of EBI3 mRNA (PMID 32741896)
- [the compound co-treated with [Testosterone co-treated with Estradiol]] results in increased expression of ECT2 mRNA (PMID 32741896)
- [the compound co-treated with [Testosterone co-treated with Estradiol]] results in decreased expression of EFCAB12 mRNA (PMID 32741896)
- [the compound co-treated with [Testosterone co-treated with Estradiol]] results in increased expression of EFNB2 mRNA (PMID 32741896)
- [the compound co-treated with [Testosterone co-treated with Estradiol]] results in increased expression of EGR2 mRNA (PMID 32741896)
- [the compound co-treated with [Testosterone co-treated with Estradiol]] results in decreased expression of EHHADH mRNA (PMID 32741896)
- [the compound co-treated with [Testosterone co-treated with Estradiol]] results in increased expression of EIF4E3 mRNA (PMID 32741896)
- [the compound co-treated with [Testosterone co-treated with Estradiol]] results in decreased expression of ELAPOR2 mRNA (PMID 32741896)
- [the compound co-treated with [Testosterone co-treated with Estradiol]] results in decreased expression of ELF5 mRNA (PMID 32741896)
- [the compound co-treated with [Testosterone co-treated with Estradiol]] results in decreased expression of ELMOD1 mRNA (PMID 32741896)
- [the compound co-treated with [Testosterone co-treated with Estradiol]] results in increased expression of ENTPD8 mRNA (PMID 32741896)
- [the compound co-treated with [Testosterone co-treated with Estradiol]] results in increased expression of EOMES mRNA (PMID 32741896)
- [the compound co-treated with [Testosterone co-treated with Estradiol]] results in increased expression of EPHA5 mRNA (PMID 32741896)
- [the compound co-treated with [Testosterone co-treated with Estradiol]] results in increased expression of EPSTI1 mRNA (PMID 32741896)
- [the compound co-treated with [Testosterone co-treated with Estradiol]] results in increased expression of ERP27 mRNA (PMID 32741896)
- methyl palmitate inhibits the reaction [the compound results in increased expression of ESR1 protein] (PMID 32967526)
- [Dietary Fats co-treated with the compound] results in increased expression of ETS1 mRNA (PMID 39368565)
- [Dietary Fats co-treated with the compound] results in increased expression of ETS1 protein (PMID 39368565)
- Dietary Fats promotes the reaction [the compound results in increased expression of ETS1 protein] (PMID 39368565)
- [the compound co-treated with [Testosterone co-treated with Estradiol]] results in increased expression of EVI2A mRNA (PMID 32741896)
- [the compound co-treated with [Testosterone co-treated with Estradiol]] results in increased expression of EVI2B mRNA (PMID 32741896)
- [the compound co-treated with [Testosterone co-treated with Estradiol]] results in increased expression of EXOC3L4 mRNA (PMID 32741896)
- [the compound co-treated with [Testosterone co-treated with Estradiol]] results in increased expression of F10 mRNA (PMID 32741896)
- [the compound co-treated with [Testosterone co-treated with Estradiol]] results in increased expression of FAM163B mRNA (PMID 32741896)
- [the compound co-treated with [Testosterone co-treated with Estradiol]] results in increased expression of FAM171B mRNA (PMID 32741896)
- [the compound co-treated with [Testosterone co-treated with Estradiol]] results in increased expression of FAM198A mRNA (PMID 32741896)
- [the compound co-treated with [Testosterone co-treated with Estradiol]] results in increased expression of FAM26F mRNA (PMID 32741896)
- [the compound co-treated with [Testosterone co-treated with Estradiol]] results in increased expression of FAM3B mRNA (PMID 32741896)
- [the compound co-treated with [Testosterone co-treated with Estradiol]] results in decreased expression of FAM83D mRNA (PMID 32741896)
- [the compound co-treated with [Testosterone co-treated with Estradiol]] results in increased expression of FAM89A mRNA (PMID 32741896)
- Quercetin inhibits the reaction [the compound results in increased expression of FAS mRNA] (PMID 24316378)
- Quercetin inhibits the reaction [the compound results in increased expression of FAS protein] (PMID 24316378)
- Quercetin inhibits the reaction [the compound results in increased expression of FASLG mRNA] (PMID 24316378)
- Quercetin inhibits the reaction [the compound results in increased expression of FASLG protein] (PMID 24316378)
- [the compound co-treated with [Testosterone co-treated with Estradiol]] results in increased expression of FBLN1 mRNA (PMID 32741896)
- [the compound co-treated with [Testosterone co-treated with Estradiol]] results in decreased expression of FBXO16 mRNA (PMID 32741896)
- [the compound co-treated with [Testosterone co-treated with Estradiol]] results in increased expression of FCER1G mRNA (PMID 32741896)
- [the compound co-treated with [Testosterone co-treated with Estradiol]] results in increased expression of FCER2 mRNA (PMID 32741896)
- [the compound co-treated with [Testosterone co-treated with Estradiol]] results in increased expression of FCGR1A mRNA (PMID 32741896)
- [the compound co-treated with [Testosterone co-treated with Estradiol]] results in increased expression of FCGR2A mRNA (PMID 32741896)
- [the compound co-treated with [Testosterone co-treated with Estradiol]] results in increased expression of FCGR2B mRNA (PMID 32741896)
- [the compound co-treated with [Testosterone co-treated with Estradiol]] results in increased expression of FCNB mRNA (PMID 32741896)
- [the compound co-treated with [Testosterone co-treated with Estradiol]] results in increased expression of FCRL2 mRNA (PMID 32741896)
- [the compound co-treated with [Testosterone co-treated with Estradiol]] results in increased expression of FCRL5 mRNA (PMID 32741896)
- [the compound co-treated with [Testosterone co-treated with Estradiol]] results in increased expression of FERMT3 mRNA (PMID 32741896)
- [the compound co-treated with [Testosterone co-treated with Estradiol]] results in increased expression of FFAR4 mRNA (PMID 32741896)
- [the compound co-treated with [Testosterone co-treated with Estradiol]] results in increased expression of FGD2 mRNA (PMID 32741896)
- [the compound co-treated with [Testosterone co-treated with Estradiol]] results in increased expression of FGG mRNA (PMID 32741896)
- [the compound co-treated with [Testosterone co-treated with Estradiol]] results in increased expression of FLRT2 mRNA (PMID 32741896)
- [the compound co-treated with [Testosterone co-treated with Estradiol]] results in increased expression of FLT3 mRNA (PMID 32741896)
- [the compound co-treated with [Testosterone co-treated with Estradiol]] results in increased expression of FN1 mRNA (PMID 32741896)
- [the compound co-treated with [Testosterone co-treated with Estradiol]] results in increased expression of FNDC1 mRNA (PMID 32741896)

Compound: estradiol 3-benzoate (MeSH C074283)
